MNXR96882: Oxygen Independent coproporphyrinogen-III oxidase

Reaction: 2 5'-deoxyadenosine (MNXM1103313) + 2 CO2 (MNXM13) + 2 Ferredoxin (reduced form 4:2) (MNXM145542) + protoporphyrinogen IX (MNXM351) + 2 NADP(+) (MNXM5) + 2 L-methionine (MNXM738804) = 2 S-adenosyl-L-methionine (MNXM1363767) + 2 Ferredoxin (oxidized form 4:2) (MNXM145541) + coproporphyrinogen III (MNXM735625) + 2 NADPH (MNXM738702)
Not balanced or not checked.
Compounds:
- 5'-deoxyadenosine (MNXM1103313; chebi:17319), C10H13N5O3, charge 0, SMILES C[C@H]1O[C@@H](N2C=NC3=C2N=CN=C3N)[C@H](O)[C@@H]1O
- CO2 (MNXM13; chebi:16526), CO2, charge 0, SMILES O=C=O
- Ferredoxin (reduced form 4:2) (MNXM145542; biggM:fdxr_42)
- protoporphyrinogen IX (MNXM351; chebi:57307), C34H38N4O4, charge -2, SMILES C=CC1=C2CC3=C(C)C(C=C)=C(CC4=C(C)C(CCC(=O)[O-])=C(CC5=C(CCC(=O)[O-])C(C)=C(CC(=C1C)N2)N5)N4)N3
- NADP(+) (MNXM5; chebi:58349), C21H25N7O17P3, charge -3, SMILES NC(=O)C1=CC=C[N+]([C@@H]2O[C@H](COP(=O)([O-])OP(=O)([O-])OC[C@H]3O[C@@H](N4C=NC5=C4N=CN=C5N)[C@H](OP(=O)([O-])[O-])[C@@H]3O)[C@@H](O)[C@H]2O)=C1
- L-methionine (MNXM738804; chebi:57844), C5H11NO2S, charge 0, SMILES CSCC[C@H]([NH3+])C(=O)[O-]
- S-adenosyl-L-methionine (MNXM1363767; chebi:59789), C15H23N6O5S, charge 1, SMILES C[S+](CC[C@H]([NH3+])C(=O)[O-])C[C@H]1O[C@@H](N2C=NC3=C2N=CN=C3N)[C@H](O)[C@@H]1O
- Ferredoxin (oxidized form 4:2) (MNXM145541; biggM:fdxo_42)
- coproporphyrinogen III (MNXM735625; chebi:57309), C36H40N4O8, charge -4, SMILES CC1=C2CC3=C(C)C(CCC(=O)[O-])=C(CC4=C(CCC(=O)[O-])C(C)=C(CC5=C(CCC(=O)[O-])C(C)=C(CC(=C1CCC(=O)[O-])N2)N5)N4)N3
- NADPH (MNXM738702; chebi:57783), C21H26N7O17P3, charge -4, SMILES NC(=O)C1=CN([C@@H]2O[C@H](COP(=O)([O-])OP(=O)([O-])OC[C@H]3O[C@@H](N4C=NC5=C4N=CN=C5N)[C@H](OP(=O)([O-])[O-])[C@@H]3O)[C@@H](O)[C@H]2O)C=CC1

The same reaction in each source database:
- BiGG CPPPGOAN2 (Oxygen Independent coproporphyrinogen-III oxidase): 2 CO2 CO2 + 2 5'-Deoxyadenosine + 2 H+ + 2 L-Methionine + 2 Nicotinamide adenine dinucleotide phosphate + Protoporphyrinogen IX + 2 Ferredoxin (reduced form 4:2) = 2 S-Adenosyl-L-methionine + Coproporphyrinogen III + 2 Nicotinamide adenine dinucleotide phosphate - reduced + 2 Ferredoxin (oxidized form 4:2)
